MNXR178742: TRANS-RXNAVI-26433.ce.brachyexp.CPD-357_CPD-357

Reaction: D-iditol (MNXM3573) [side 1] = D-iditol (MNXM3573) [side 2]
Mass and charge balanced. Transport between compartments.

The same reaction in each source database:
- ModelSEED rxn29408 (TRANS-RXNAVI-26433.ce.brachyexp.CPD-357_CPD-357): D-Iditol [outside] = D-Iditol [inside]
